argG
Escherichia coli K-12 MG1655, RegulonDB 14.5

Location: 3318637-3319980, forward strand
Promoter sequences: the transcription start is the capital letter

Genes in order:
1. argG (b3172): argininosuccinate synthetase

Transcription units:
- argG, from promoter argGp (sigma70), start -75 from argG, sequence tttacaaaaaacacactaaactcttcctgtctccgataaaagatgattaaatgaaaactcAtttattttgcataaaaattc; activated by CRP-cyclic-AMP; repressed by ArgR-L-arginine. Weak evidence, PMID 28644990, 32211022.
